Olfr1358 (MGI:MGI:3031192)
Organism: Mus musculus
Type: Gene Ontology causal activity model

Annotated activities:
- Or10b1 acts causally upstream of or within sensory perception of smell [PMID 14611657]
- Or10b1 acts causally upstream of or within G protein-coupled receptor signaling pathway [PMID 14611657]
- Or10b1 has olfactory receptor activity [PMID 14611657]
Other statements:
- Or10b1 (located in membrane) [PMID 14611657]